A mathematical model

Component R
  values: R = 0.00077 picomolar
  d(R)/dtime = DR * pi_C - DB / pi_C * R + f
  f = {0.0001 if time > 20 and time <= 80; otherwise 0}
Component B
  values: B = 0.00073 picomolar
  d(B)/dtime = DB / pi_C * R - kB * B
Component C
  values: C = 0.00091 picomolar
  d(C)/dtime = DC * pi_L - DA * pi_C * C
Component pi_L
  values: k1 = 0.01 second order rate constant, k2 = 10 first order rate constant, k3 = 0.00058 second order rate constant, k4 = 0.017 first order rate constant, K = 10 picomolar, ko = 0.35 first order rate constant, Io = 0 flux, IL = 0 flux, rL = 1000 flux, KOP = 200000 picomole per day per picomole cells, KLP = 3e+06 picomole per picomole cells
  pi_L = k3 / k4 * KLP / 1 * pi_P * B / (1 + k3 * K / k4 + k1 / (k2 * ko) * (KOP / (1 * pi_P) * R + Io)) * (1 + IL / rL)
Component model_parameters
  values: DA = 0.7 first order rate constant, DC = 0.0021 flux, DR = 0.0007 flux, kB = 0.189 first order rate constant, f0 = 0.05, dB = 0.7 first order rate constant, IP = 0 flux, kP = 86 first order rate constant, C_s = 0.005 picomolar, SP = 250 flux, k5 = 0.02 second order rate constant, k6 = 3 first order rate constant
  DB = f0 * dB
  pi_C = (C + f0 * C_s) / (C + C_s)
  pi_P = (P + P_0) / (P + P_s)
  P = IP / kP
  P_0 = SP / kP
  P_s = k6 / k5

This is Modeling the interactions between osteoblast and osteoclast activities in bone remodeling (CellML model, repository ModelEngineering/ExplorerSB).

Publication: PMID 15234198

This CellML model represents an extension of the core model such that osteoblasts are being added at a constant rate from day 20 to day 80. The model runs in both OpenCell and COR to recreate the published results. The units are consistent throughout.
ABSTRACT: We propose a mathematical model explaining the interactions between osteoblasts and osteoclasts, two cell types specialized in the maintenance of the bone integrity. Bone is a dynamic, living tissue whose structure and shape continuously evolves during life. It has the ability to change architecture by removal of old bone and replacement with newly formed bone in a localized process called remodeling. The model described here is based on the idea that the relative proportions of immature and mature osteoblasts control the degree of osteoclastic activity. In addition, osteoclasts control osteoblasts differentially depending on their stage of differentiation. Despite the tremendous complexity of the bone regulatory system and its fragmentary understanding, we obtain surprisingly good correlations between the model simulations and the experimental observations extracted from the literature. The model results corroborate all behaviors of the bone remodeling system that we have simulated, including the tight coupling between osteoblasts and osteoclasts, the catabolic effect induced by continuous administration of PTH, the catabolic action of RANKL, as well as its reversal by soluble antagonist OPG. The model is also able to simulate metabolic bone diseases such as estrogen deficiency, vitamin D deficiency, senescence and glucocorticoid excess. Conversely, possible routes for therapeutic interventions are tested and evaluated. Our model confirms that anti-resorptive therapies are unable to partially restore bone loss, whereas bone formation therapies yield better results. The model enables us to determine and evaluate potential therapies based on their efficacy. In particular, the model predicts that combinations of anti-resorptive and anabolic therapies provide significant benefits compared with monotherapy, especially for certain type of skeletal disease. Finally, the model clearly indicates that increasing the size of the pool of preosteoblasts is an essential ingredient for the therapeutic manipulation of bone formation. This model was conceived as the first step in a bone turnover modeling platform. These initial modeling results are extremely encouraging and lead us to proceed with additional explorations into bone turnover and skeletal remodeling.
The original paper reference is cited below:
Modeling the interactions between osteoblast and osteoclast activities in bone remodeling, Vincent Lemaire, Frank L. Tobin, Larry D. Greller, Carolyn R. Cho, and Larry J. Suva, 2004, Journal of Theoretical Biology, 229, 293-309. PubMed ID: 15234198